MNXR142878: Alpha-CEHC-glucuronide exchange

Reaction: Alpha-CEHC-glucuronide (MNXM739689) [side 1] = Alpha-CEHC-glucuronide (MNXM739689) [side 2]
Mass and charge balanced. Transport between compartments.
Compounds:
- Alpha-CEHC-glucuronide (MNXM739689; biggM:CE5853), C22H29O10, charge -1, SMILES CC1=C(C)C2=C(CCC(C)(CCC(=O)O[C@H]3O[C@@H](C(=O)O)[C@@H](O)[C@@H](O)[C@H]3O)O2)C(C)=C1[O-]

The same reaction in each source database:
- BiGG EX_CE5853_e (Alpha-CEHC-glucuronide exchange): Alpha-CEHC-glucuronide [model boundary] = Alpha-CEHC-glucuronide [extracellular]
